Pathway: N(7)-methylguanine-tRNA biosynthesis
Organism: Lactobacillus helveticus (strain DPC 4571)

Class: tRNA modification

Member: tRNA (guanine-N(7)-)-methyltransferase, gene trmB (lhv_1653), UniProt A8YWH0, EC 2.1.1.33
  guanosine(46) in tRNA + S-adenosyl-L-methionine = N(7)-methylguanosine(46) in tRNA + S-adenosyl-L-homocysteine [RHEA:42708]
  Function: Catalyzes the formation of N(7)-methylguanine at position 46 (m7G46) in tRNA.
  Evidence for the pathway: by sequence model
